FAS pathway and stress induction of HSP regulation
Gallus gallus pathway, WikiPathways WP788
This pathway was inferred from Homo sapiens pathway WP314(r21341)] with a 79% conversion rate.
Classified as: FasL mediated signaling pathway

This pathway describes the Fas induced apoptosis and interplay with Hsp27 in response to stress.

More info: BioCarta.

How the pathway is wired (the order is not curated; it follows the arrows of the diagram):
1. FASLG is linked to (FADD, CASP10, DAXX, FAF1, FAS)
2. Stress -> ROS (dashed line)
3. CYCS -> (APAF1, CASP9)
4. (APAF1, CASP9) -> CASP3
5. CASP3 is linked to Apoptosis + Proteasome
6. CASP3 -> CASP6
7. CASP3 -> PAK1
8. CASP3 -> PARP1 + ARHGDIB + DFFA + PRKDC + SPTAN1 + RB1
9. CASP6 -> (LMNB1, LMNB2, LMNA)
10. (IL1A, TNF) -> MAPKAPK2 (promoted by Stress; dashed line)
11. DAXX -> MAP2K4
12. MAP2K4 -> MAPK8 (also taking part, side not shown in the drawing: Phosphate)
13. MAPK8 -> JUN (also taking part, side not shown in the drawing: Phosphate)
14. DAXX -> (FADD, CASP10, DAXX, FAF1, FAS)
15. FAF1 -> (FADD, CASP10, DAXX, FAF1, FAS) (inhibited by FAP1)
16. CASP8 -> CASP8 (inhibited by CFLAR, FAP1)
17. CASP8 -> CASP3
18. CASP8 -> CASP7
19. CASP7 -> MAP3K1
20. MAP3K1 -> MAP2K4 (also taking part, side not shown in the drawing: Phosphate)
21. CASP10 -> CASP7
22. Glutathione -| ROS (promoted by HSPB1)
23. CFLAR -| FADD
24. HSPB1 -> HSPB1 (with MAPKAPK2, MAPKAPK3)
25. Ceramide -> MAP3K7
26. MAP3K7 -> MAP2K4 (also taking part, side not shown in the drawing: Phosphate)
27. HSPB1 -> HSPB1
28. HSPB1 -> HSPB1 + Phosphate
29. HSPB1 -> Proteasome
30. Proteasome -> NFK-B Pathway
31. NFK-B Pathway -> Cell Survival
32. (PAK1, PAK2) -> MAP3K1 (also taking part, side not shown in the drawing: Phosphate)
33. DFFB -> DFFB
34. DFFB -> DNA presentation
35. DNA presentation -> Apoptosis
36. APAF1 -> APAF1

Members (36): SPTAN1, FAF1, CASP7, HSPB1, RIPK2, DFFB, PAK1, APAF1, DAXX, MAPKAPK2, CASP8, PARP1, DFFA, ARHGDIB, CYCS, FASLG, FADD, CASP10, RB1, MAPK8, JUN, MAPKAPK3, MAP2K4, CASP6, PAK2, MAP3K7, LMNB1, LMNB2, CASP9, CFLAR, BCL2, MAP3K1, CASP3, PRKDC, LMNA, FAS

Compounds: Phosphate, Glutathione, Ceramide

Diagram labels: FAS Pathway; Stress Induction of HSP regulation; Mitochondria Pathway; 3x-P; Necrosis; Apoptosome; Cut; Nucleus
Notes on components:
- SPTAN1: Interim Symbol: Spna1 predicted and Name: spectrin alpha 1 (predicted)
- RIPK2: receptor (TNFRSF)-interacting serine-threonine kinase 2
- ARHGDIB: Interim Symbol: Arhgdib predicted and Name: Rho, GDP dissociation inhibitor (GDI) beta (predicted)
References:
- Creagh EM et al. (2000) Heat shock proteins--modulators of apoptosis in tumour cells. Leukemia. PMID 10914538